3Cpro from different picornaviruses suppress the immune response
Roles of the Picornaviral 3C Proteinase in the Viral Life Cycle and Host Cells. Di Sun, et al. Viruses. 2016 Mar;8(3):82. PMC4810272, F6

Mechanisms of 3Cpro from different picornaviruses suppress the immune response. It has been demonstrated that 3Cpro interferes with the host type I interferon (IFN) response and nuclear transcription factor kappa B (NF-κB) signaling pathway by cleaving several essential proteins. However, the mechanisms adopted by picornaviruses are slightly different. The immune response is depicted in black. Inhibition of immune response by viral proteinases is highlighted in red. Abbreviations include: MDA5: melanoma differentiation-associated gene 5; RIG-I: retinoic acid-inducible gene I; MAVS: mitochondrial antiviral signaling protein; TRIF: TIR domain-containing adapter inducing interferon-β; TLR3: toll-like receptor 3; TRAF: TNF receptor associated factor; NEMO: NF-κB essential modulator; IKK: IκB kinase; IRF: interferon regulatory factor; Tyk: tyrosine kinase; JAK1: janus kinase 1; STATs: signal transducers and activators of transcription; KPNA1: karyopherin α1.

Possible Homo sapiens genes, matched automatically to the figure's text: MAVS, TLR3, TRAF3, TRAF6, TYK2, TBK1, JAK1, IRF7, IRF3, KPNA1, TAB2
Possible Mus musculus genes, matched automatically to the figure's text: Mavs, Tlr3, Traf3, Traf6, Tyk2, Tbk1, Jak1, Irf7, Irf3, Kpna1, Tab2
